Organism: Acinetobacter baumannii (strain SDF)

Sub-pathway: S-adenosyl-L-methionine from L-methionine
Step 1 of 1: S-adenosylmethionine synthase, gene metK (ABSDF2121), UniProt B0VR30, EC 2.5.1.6
  L-methionine + ATP + H2O = S-adenosyl-L-methionine + phosphate + diphosphate [RHEA:21080]
  Cofactors: Mg(2+), K(+)
  Location: Cytoplasm
  Function: Catalyzes the formation of S-adenosylmethionine (AdoMet) from methionine and ATP. The overall synthetic reaction is composed of two sequential steps, AdoMet formation and the subsequent tripolyphosphate hydrolysis which occurs prior to release of AdoMet from the enzyme.
  Evidence for the pathway: by sequence model

Pathway: S-adenosyl-L-methionine biosynthesis (amino-acid biosynthesis) in Acinetobacter baumannii (strain SDF).
